MNXR180285: Coproporphyrinogen III transport from the chloroplast to the cytosol

Reaction: O-phospho-L-homoserine [side 1] = O-phospho-L-homoserine [side 2]
Mass and charge balanced. Transport between compartments.
Compounds:
- O-phospho-L-homoserine (MNXM1334; chebi:57590), C4H8NO6P, charge -2, SMILES [NH3+][C@@H](CCOP(=O)([O-])[O-])C(=O)[O-]

The same reaction in each source database:
- BiGG PHSERt_h (Coproporphyrinogen III transport from the chloroplast to the cytosol): O-Phospho-L-homoserine [cytosol] = O-Phospho-L-homoserine [chloroplast]
- ModelSEED rxn33214 (TR_met1003_c_p): O-Phospho-L-homoserine [inside] = O-Phospho-L-homoserine [outside]
